Pathway figure: The mechanisms of microRNA biogenesis and its regulation of gene expression
Paper: The role and mechanisms of action of microRNAs in cancer drug resistance. Wengong Si, et al. Clin Epigenetics. 2019;11:25. PMC6371621, F1
Automatic matches of the figure's words to Homo sapiens gene names (unchecked): DGCR8, AN, DROSHA, RAN, AGO1, AGO4, AGO2, AGO3

Caption: The mechanisms of microRNA biogenesis and its regulation of gene expression. The solid arrows represents the classical pathway, the dotted arrows represents the non-classical pathway
